Kinetic measurements of one enzymatic reaction
Pinus taeda: abietadienol hydroxylase (EC 1.14.14.145), CYP720B1 (Q50EK6). Source: Loblolly pine abietadienol/abietadienal oxidase PtAO (CYP720B1) is a multifunctional, multisubstrate cytochrome P450 monooxygenase (PMID 15911762).
  - forward direction; tissue sapling; rate law Michaelis-Menten; recombinant; pH 7.6, 30 °C; concentration(unknown compound) 0.1 mg/ml, concentration(NADPH) 0.0001 M, concentration(Levopimaradienol) 1.8e-07 to 3.6e-05 M, Vmax 2.283e-09 ± 1.333e-10 mol s^-1 g^-1, Km(Levopimaradienol) 1.9e-06 ± 4e-07 M

Reaction: H+ + NADPH + O2 + Levopimaradienol <-> 2 H2O + NADP+ + Levopimaradienal (SABIO-RK)